Two distinct pathways primarily regulate the maintenance of Ci expression in the MZ
Cell Adhesion-Mediated Actomyosin Assembly Regulates the Activity of Cubitus Interruptus for Hematopoietic Progenitor Maintenance in Drosophila. Shiv Kumar Sharma, et al. Genetics. 2019 Aug 1;212(4):1279-1300. PMC6707476, F8

A scheme based on our results: (A) Based on the recent findings, the MZ of the late larval lymph gland consists of two distinct domains. While one domain (cayenne) is sensitive to Hh signals received from the PSC/niche, the other domain (cyan), which is juxtaposed on the dorsal vessel, is Hh-insensitive. Within the Hh-sensitive domain, two distinct pathways primarily regulate the maintenance of Ci expression in the MZ. Hh signaling from the niche and ADGF signaling from the differentiated cells enhance full-length Ci (Ci-155) expression to support progenitor maintenance in a PKA-dependent manner. (A’) We demonstrate a third axis of Ci regulation independent of PKA coupled with cell adhesion and the activity of the actomyosin network essential for progenitor homeostasis. Here, cell–cell adhesion and the actomyosin network regulate morphogen-dependent patterning of the developing lymph gland progenitors of Drosophila via Ci-155 activity. This combination defines the tight zonation that evolves within the developing lymph gland and is instrumental in setting up of the hierarchy of progenitors at different levels of maturation. Loss of any one component Shg, Sqh, or Zip leads to initiation of the differentiation program. Ance is a genetic interactor of this pathway described. Dotted arrows indicate mechanisms yet to be understood.

Text mining of the figure suggests these Drosophila melanogaster genes: On, ci, Low, Ance, Pvr, AdoR, hh, Psc, Pvf1
